Reaction: 2-Carboxy-2-hydroxy-8-carboxychromene <-> 2-Hydroxy-3-carboxybenzalpyruvate (SABIO-RK)